Pharmacological mechanism of Beta-elemene in the treatment of esophageal cancer revealed by network pharmacology and experimental verification
The pharmacological mechanism of β-elemene in the treatment of esophageal cancer revealed by network pharmacology and experimental verification. Dejiang Zhou, et al. Sci Rep. 2023;13:12160. PMC10374640, F5

“β-Elemene-esophageal cancer-target-signaling pathway” network construction. Purple hexagonal nodes represent β-elemene; orange diamond nodes represent esophageal cancer; pink circle nodes represent targets; green V-shaped nodes represent signaling pathways.

Possible Homo sapiens genes, matched automatically to the figure's text: TP53, VEGFA, ABCB1, BAX, CCND1, CASP9, CDKN1B, IL10, NFKB1, PTEN, IL6, NME1, PTGS2, BCL2, CDH1, EGFR, CHEK2, CTNNB1, MMP9, PCNA, RB1, BCL2L1, BIRC5, CDH2, CDKN1A, MTOR, PLAU, STAT3, HIF1A, MYCL, PRDX1, TNF, VIM, XIAP
